Subunit: PKD2
Organism: Homo sapiens

Complexes listed under this subunit:
PKD2-FPC complex: PKHD1, PKD2 [CORUM, Compleat; PMID 17008358]
PKD2-PACS1 complex: PKD2, PACS1 [CORUM, Compleat; PMID 15692563]
Pkhd1-Pkd2 complex: PKHD1, PKD2, PKD2L1 [Compleat; PMID 17283055]
PKD2 x4 [PDB; PDB:6t9n, PDB:9dwq, PDB:6d1w, PDB:8k3s, PDB:8hk7, PDB:5k47, PDB:6wb8, PDB:9dli]
PKD1-PKD2 Polycystin complex: PKD1, PKD2 x3 [ComplexPortal, PDB; PMID 30093605, 14755292; PDB:8zkh, PDB:8zkt, PDB:8z6b, PDB:8zkr, PDB:8zku, PDB:6a70, PDB:8zks, PDB:8z6f]